MNXR170919: reaction in the MetaNetX namespace

Reaction: 2 oxidized [cytochrome P450] + NADH = 2 reduced [cytochrome P450] + NAD(+)
Not balanced or not checked.
Compounds:
- oxidized [cytochrome P450] (MNXM1090931; rheaG:14627)
- NADH (MNXM10; chebi:57945), C21H27N7O14P2, charge -2, SMILES NC(=O)C1=CN([C@@H]2O[C@H](COP(=O)([O-])OP(=O)([O-])OC[C@H]3O[C@@H](N4C=NC5=C4N=CN=C5N)[C@H](O)[C@@H]3O)[C@@H](O)[C@H]2O)C=CC1
- reduced [cytochrome P450] (MNXM1090932; rheaG:14628)
- NAD(+) (MNXM8; chebi:57540), C21H26N7O14P2, charge -1, SMILES NC(=O)C1=CC=C[N+]([C@@H]2O[C@H](COP(=O)([O-])OP(=O)([O-])OC[C@H]3O[C@@H](N4C=NC5=C4N=CN=C5N)[C@H](O)[C@@H]3O)[C@@H](O)[C@H]2O)=C1

The same reaction in each source database:
- Rhea 57420: 2 oxidized [cytochrome P450] + NADH = 2 reduced [cytochrome P450] + NAD(+) + H(+)
